Caption: Integrating multiomics analysis. (A) The bubble plot of KEGG analysis. Each bubble in the figure represents a KEGG pathway. The horizontal axis indicates the relative importance of metabolites in the pathway, and the vertical axis indicates the statistical significance of metabolites in the pathway. (B) Metabolic pathway map of phenylalanine metabolism. The metabolites shown in red are the differential metabolites that are highly expressed in the DKD ESRD group. Other related metabolic pathways were expressed in solid wire frame. (C) Metabolic pathway map of tryptophan metabolism. The metabolites expressed in red and green were statistically different between the two groups. Red metabolites express upregulated in the DKD ESRD group; green metabolites express downregulated in the DKD ESRD group. Other related metabolic pathways were expressed in solid wire frame. (D) Correlation analysis between different metabolites in enrichment pathway and clinical indicators.
Paper: The Role of Gut Microbiota and Microbiota-Related Serum Metabolites in the Progression of Diabetic Kidney Disease. Qing Zhang, et al. Front Pharmacol. 2021;12:757508. PMC8652004, F3
Pathway figure: Gut Microbiota and Microbiota-Related Serum Metabolites in the Progression of Diabetic Kidney Disease
